Caption: Working hypothesis of mesothelioma carcinogenesis. Asbestos causes necrotic HM death, leading to the release of HMGB1 into the extracellular space. HMGB1 elicits macrophage accumulation and triggers the inflammatory response and TNF-α secretion. TNF-α activates the NF-κB pathway, which increases survival of asbestos-damaged HM. This allows key genetic alterations to accumulate within HM that sustain asbestos-induced DNA damage that lead to the initiation of mesothelioma.
Paper: Targeting Mechanisms of Asbestos and Erionite Carcinogenesis in Mesothelioma. Michele Carbone, et al. Clin Cancer Res. ;18(3):598-604. PMC3291331, F1
Pathway figure: Working hypothesis of mesothelioma carcinogenesis
